tyriverdin (cpd46637) in ModelSEED biochemistry

formula C18H14Br2N2O2S2, charge 0, mass 514.249; SMILES CSC1(C2(SC)Nc3cc(Br)ccc3C2=O)Nc2cc(Br)ccc2C1=O; InChIKey DKXDKFMLPKHKAR-UHFFFAOYSA-N

MetaCyc CPD-24356

Formed in:
- Donor-H2 + 2 tyrindoleninone <=> Acceptor + tyriverdin (rxn60404)
Consumed in:
- Donor-H2 + tyriverdin <=> 2 MTTL + 6,6'-Dibromoindigo + Acceptor (rxn57727)